Organism: Mus musculus
Source: CORUM 5.0

Subunits:
1. Atf4
2. Foxo1

Complex: FOXO1-ATF4 complex